mycofactocin precursor peptide MftA
KEGG ortholog K24694
Symbol: mftA

Functional classification:
  KEGG Orthology (KO) > Not Included in Pathway or Brite > Unclassified: metabolism > Cofactor metabolism

Genes in model organisms:
  Mycobacterium tuberculosis H37Rv: Rv0691A

References:
  Bruender NA and Bandarian V. The Radical S-Adenosyl-l-methionine Enzyme MftC Catalyzes an Oxidative Decarboxylation of the C-Terminus of the MftA Peptide. Biochemistry 55:2813-6 (2016) PMID:27158836
  Khaliullin B et al. Mechanistic elucidation of the mycofactocin-biosynthetic radical S-adenosylmethionine protein, MftC. J Biol Chem 292:13022-13033 (2017) PMID:28634235
